A biosynthetic gene cluster
Organism: Nocardia terpenica AUSMDU00012715 (NCBI taxon 455432)
Biosynthetic class: PKS, Modular type I
Locus: CP046173.1, positions 4647226-4733531. Evidence linking the locus to the compound: Knock-out studies
Annotation: completeness complete, quality questionable.

Genes, in cluster order
- F6W96_21250 (QIS20444.1; 222 aa, + strand): SAM-dependent methyltransferase. predicted role: biosynthetic, additional; domains Methyltransf_3
- F6W96_21255 (QIS20445.1; 696 aa, - strand): AfsR family transcriptional regulator. predicted role: regulatory
- F6W96_21260 (QIS20446.1; 365 aa, - strand): HAD-IIIC family phosphatase. predicted role: biosynthetic, additional; domain order FkbH
- F6W96_21265 (QIS20447.1; 369 aa, - strand): acyl-CoA dehydrogenase. predicted role: biosynthetic, additional; domains Acyl-CoA_dh_N, Acyl-CoA_dh_M, Acyl-CoA_dh_1
- F6W96_21270 (QIS24350.1; 87 aa, - strand): acyl carrier protein. predicted role: biosynthetic, additional; domain order PP-binding
- F6W96_21275 (QIS20448.1; 290 aa, - strand): 3-hydroxyacyl-CoA dehydrogenase family protein. predicted role: biosynthetic, additional
- terH (F6W96_21280, QIS20449.1; 2028 aa, - strand): SDR family NAD(P)-dependent oxidoreductase. predicted role: biosynthetic; domain order PKS_KS(Modular-KS) - PKS_AT - PKS_DH - PKS_KR - ACP - Thioesterase
- terG (F6W96_21285, QIS20450.1; 3365 aa, - strand): SDR family NAD(P)-dependent oxidoreductase. predicted role: biosynthetic; domain order PKS_Docking_Nterm - PKS_KS(Modular-KS) - PKS_AT - PKS_KR - ACP - PKS_KS(Modular-KS) - PKS_AT - PKS_DH - PKS_KR - PKS_PP - PKS_Docking_Cterm
- terF (F6W96_21290, QIS20451.1; 3868 aa, - strand): SDR family NAD(P)-dependent oxidoreductase. predicted role: biosynthetic; domain order PKS_Docking_Nterm - PKS_KS(Modular-KS) - PKS_AT - PKS_DH - PKS_KR - PKS_PP - PKS_KS(Modular-KS) - PKS_AT - PKS_DH - PKS_ER - PKS_KR - PKS_PP - PKS_Docking_Cterm
- terE (F6W96_21295, QIS24351.1; 1279 aa, - strand): SDR family NAD(P)-dependent oxidoreductase. predicted role: biosynthetic, additional; domain order PKS_AT - PKS_DH - PKS_KR - PKS_PP - PKS_Docking_Cterm
- terD (F6W96_21300, QIS20452.1; 3562 aa, - strand): SDR family NAD(P)-dependent oxidoreductase. predicted role: biosynthetic; domain order PKS_Docking_Nterm - PKS_KS(Modular-KS) - PKS_AT - PKS_KR - PKS_PP - PKS_KS(Modular-KS) - PKS_AT - PKS_KR - PKS_PP - PKS_KS(Modular-KS)
- F6W96_21305 (QIS20453.1; 344 aa, - strand): gfo/Idh/MocA family oxidoreductase. predicted role: biosynthetic, additional
- F6W96_21310 (QIS20454.1; 490 aa, - strand): NDP-hexose 2,3-dehydratase
- F6W96_21315 (QIS20455.1; 417 aa, - strand): glycosyltransferase. predicted role: biosynthetic, additional; domains Glyco_transf_28
- terC (F6W96_21320, QIS20456.1; 4569 aa, - strand): SDR family NAD(P)-dependent oxidoreductase. predicted role: biosynthetic; domain order PKS_KS(Modular-KS) - PKS_AT - PKS_KR - ACP - PKS_KS(Modular-KS) - PKS_AT - PKS_KR - ACP - PKS_KS(Modular-KS) - PKS_AT - PKS_KR - ACP - PKS_Docking_Cterm
- terB (F6W96_21325, QIS20457.1; 1845 aa, - strand): SDR family NAD(P)-dependent oxidoreductase. predicted role: biosynthetic; domain order PKS_KS(Modular-KS) - PKS_AT - PKS_DH - PKS_KR - PKS_PP - PKS_Docking_Cterm
- terA (F6W96_21330, QIS20458.1; 4464 aa, - strand): SDR family NAD(P)-dependent oxidoreductase. predicted role: biosynthetic; domain order PKS_KS(Hybrid-KS) - PKS_AT - ACP - PKS_KS(Modular-KS) - PKS_AT - PKS_DH - PKS_KR - PKS_PP - PKS_KS(Modular-KS) - PKS_AT - PKS_DH - PKS_KR - ACP
- rfbC (F6W96_21335, QIS20459.1; 187 aa, - strand): dTDP-4-dehydrorhamnose 3,5-epimerase. predicted role: biosynthetic, additional; domains dTDP_sugar_isom; EC 5.1.3.13

This cluster makes terpenomycin (MIBiG BGC0002816).

Compounds
- terpenomycin: C53H82O14, 942.5705 Da; SMILES O=C(/C(OC)=C/C(C)=C/[C@H]([C@@H](O)[C@H](C)C1)C)O[C@@H]([C@H](/C=C/C=C1\C)OC)[C@H]([C@H]([C@@H]([C@](O)(O[C@@H]2/C=C/C=C/C=C/C=C/C=C/[C@H]([C@H](COC)O)C)C[C@H]([C@@H]2C)O[C@@H]3O[C@@H]([C@H]([C@@H](C3)O)O)C)C)O)C; bioactivity: cytotoxic, antifungal; structure evidence: NMR; MS/MS